Olfr1181 (MGI:MGI:3031015)
Organism: Mus musculus
Type: Gene Ontology causal activity model

Annotated activities:
- Or4p20 acts causally upstream of or within sensory perception of smell [PMID 14611657]
- Or4p20 acts causally upstream of or within G protein-coupled receptor signaling pathway [PMID 14611657]
- Or4p20 has olfactory receptor activity [PMID 14611657]
Other statements:
- Or4p20 (located in membrane) [PMID 14611657]